Pathway figure: Emerging roles of Notch signaling in liver disease
Paper: Emerging roles of Notch signaling in liver disease. Fabian Geisler, et al. Hepatology. ;61(1):382-392. PMC4268103, Figure 1
Text mining of the figure suggests these Homo sapiens genes: ADAM10, NUMB, CTNNB1, HEY, SOX9, MYC

Caption: (A) After synthesis Notch receptors are cleaved by a Furin-like convertase in the trans-Golgi (S1 cleavage) to produce heterodimeric receptors containing an intra- and extracellular domain. Notch receptors are exocytosed to the cell surface of the signal-receiving cell where Notch signaling is initiated upon binding to Notch ligands belonging to the Delta or Jagged family expressed on neighboring signal-sending cells. Steady state levels of non-ligand bound Notch receptors are controlled by E3 ligases and several proteins such as Numb and α-Adaptin that control Notch turnover by recycling or lysosomal degradation. Notch ligand-receptor binding enables proteolytic cleavage of the Notch extracellular domain by ADAM10/TACE metalloprotease (S2 cleavage) that remains bound to its ligand and is further subjected to lysosomal degradation in the signal-sending cell. The remnant receptor is then cleaved by the γ-secretase complex within its transmembrane domain at site 3 (S3 cleavage) to allow release and nuclear translocation of the Notch intracellular domain (NICD) where it associates with RBP-Jκ, a DNA-binding adaptor protein mediating the corpus of canonical Notch signals. In the absence of NICD, RBP-Jκ forms a co-repressor complex (red) with many proteins including histone deacetylases (HDACs) and SHARP. NICD binding to RBP-Jκ enables displacement of the co-repressor complex and binding of the adaptor protein Mastermind-like (MAML) that recruits other proteins to form a co-activator complex (green) resulting in the transcriptional activation of Notch target genes.(B) Some effects of Notch signaling were found to be independent from canonical ligands and/or from RBP-Jκ-mediated transcription that may or may not require cleavage of Notch (‘non-canonical’ Notch signaling). Furthermore, at virtually all stages of the Notch signaling cascade, interactions of components of multiple other signaling pathways are found that may influence Notch turnover, non-nuclear signaling, or modulate RBP-Jκ-dependent or –independent transcriptional pathway activity (, ). The best-characterized ligand/RBP-Jκ-independent Notch pathway involves the regulation of Wnt/β-catenin signaling. The Notch and Wnt/β-catenin pathway have long been known to interact in multiple and even opposing ways. In a very simplified view, the synergistic interactions between Notch and Wnt/β-catenin depend on RBP-Jκ-mediated canonical signaling, whereas the antagonistic effects are mediated by ligand/RBP-Jκ-independent Notch signaling. Several hypotheses have been proposed to explain this non-canonical mechanism, including binding and degradation of activated β-catenin by plasma membrane-bound Notch involving interaction with proteins such as Numb, Numb-like, and α-Adaptin.
